Pathway figure: Lessons from BRCA: The Tubal Fimbria Emerges as an Origin for Pelvic Serous Cancer
Paper: Lessons from BRCA: The Tubal Fimbria Emerges as an Origin for Pelvic Serous Cancer. Christopher P. Crum, et al. Clin Med Res. 2007 Mar;5(1):35-44. PMC1855333, Figure 4
Possible Homo sapiens genes, matched automatically to the figure's text: TP53, PSD4

Caption: This proposed model integrates the molecular models of ovarian cancer with the fimbrial model of serous carcinogenesis, further taking into account cell of origin and pattern of spread.,,, The pathway on the right originates in the ovarian epithelial inclusions, giving rise to most Type I neoplasms (and less commonly, serous carcinomas) by step-wise mutations, and includes endometriosis, benign and borderline cystadenomas. The pathway on the left would arise in either the fimbrial mucosa or tubal epithelium that has become adherent to the ovarian cortex (endosalpingiosis). In this pathway, the initial step consists of a p53 mutation following genotoxic injury (the “p53 signature”). In the fimbria, a tubal intraepithelial carcinoma (TIC) develops in some instances and may invade locally or exfoliate to other peritoneal (e.g., ovary or pelvis) surfaces. Depending on the location and rate of tumor growth, the tumor might be presumed to originate from the tube, ovary, or peritoneum. This would explain many, but not all, high grade (Type II) tumors.
